A compound

## Properties
- Formula: C6H3I2NO3
- Exact mass: 390.8202
- Mol weight: 390.9019

## Classification
- Animal drugs in Japan > 97  Agents against pathogenic micro-organisms and parasites (except biological products and disinfectants) > 975  Anthelmintics for digestive organs > 9759  Other anthelmintics for digestive organs

The compound described above: Disophenol
KEGG compound C18393
Also called: 2,6-Diiod-4-nitrophenol

## Cross-references
- CAS: 305-85-1
- PubChem: 124489067
- ChEBI: 81727
